CCL25 (Homo sapiens): relations recorded in Comparative Toxicogenomics Database
This database curates links between chemicals and genes. Its gene-to-gene pairs are inferred by rule, often only because both genes are linked to the same chemical, so the cited papers may not show a direct effect.

CCL25 has its state changed by AKR1C3 [PMID 21910479, 33491125]; AKR7A2 [PMID 21910479, 33491125]; ALB [PMID 11961005, 33491125]; ALOX5 [PMID 10698703, 33491125]; AOC3 [PMID 16081681, 33491125]; APP [PMID 12192006, 24276282, 33491125]; ATP7A [PMID 29058724, 33491125]; CAT [PMID 7491977, 9825118, 11297530, 11641398, 18930813, 19231354 and 7 more]; CSF2 [PMID 33491125, 37871686]; CYP1A1 [PMID 25061110, 33491125]; CYP1A2 [PMID 25061110, 33491125]; CYP2C9 [PMID 25061110, 33491125]; CYP2D6 [PMID 25061110, 33491125]; CYP2E1 [PMID 25061110, 33491125]; CYP3A4 [PMID 25061110, 33491125]; CYP4A11 [PMID 25061110, 33491125]; DCXR [PMID 28595002, 33491125]; GPX1 [PMID 8824885, 33491125]; HTN3 [PMID 18975018, 33491125]; IAPP [PMID 23793354, 33491125]; IFNG [PMID 24518246, 33491125]; IGF1 [PMID 22843358, 33491125]; IL13 [PMID 24518246, 33491125]; IL1B [PMID 10802230, 33491125]; INS [PMID 22031853, 33491125].
CCL25 has its state changed by NQO1 [PMID 9343371, 15044633, 33491125]; POR [PMID 20561902, 21215309, 25061110, 27558805, 29058724, 33491125]; PRDX1 [PMID 33491125]; PRKCD [PMID 25523949, 33491125]; PRNP [PMID 17112476, 33491125]; SIRT6 [PMID 33491125, 36356655]; SLC45A4 [PMID 29058724, 33491125]; SNCA [PMID 33491125]; SOD1 [PMID 8824885, 33491125]; SOD2 [PMID 10464329, 11297530, 12538496, 16162655, 16910777, 18930813 and 5 more]; TNF [PMID 7534305, 9374527, 10802230, 12723939, 19608869, 20978231 and 1 more]; VEGFA [PMID 31162603, 33491125].
CCL25 is affected by 2,3,7,8-tetrachlorodibenzodioxine [PMID 21041162, 21296121]; benzo[a]pyrene [PMID 27901495]; benzo[e]pyrene [PMID 30157460]; bis(2-chloroethyl) sulfide [PMID 33491125]; crotonaldehyde [PMID 20471460]; hydrogen peroxide [PMID 33491125]; methapyrilene [PMID 30157460]; methotrexate [PMID 17400583]; triclosan [PMID 30510588].